rutin degradation (plants) (MetaCyc pathway; reactions matched in BKMS-react)

-  (EC 3.2.1); beta-rutinosidase (EC 3.2.1.B31): rutin + H2O = quercetin + rutinose
   note: natural substrates
   ids: MetaCyc RXN-12530; BRENDA BR50704
- alpha-L-rhamnosidase (EC 3.2.1.40): rutin + H2O = isoquercitrin + alpha-L-rhamnose
   note: natural substrates
   ids: MetaCyc RXN-13788; BRENDA BS410175
- glycosylceramidase (EC 3.2.1.62) [Homo sapiens LCT]; Pyrococcus furiosus beta-glycosidase (EC 3.2.1.B28); beta-rutinosidase (EC 3.2.1.B31); lactase (EC 3.2.1.108) [Homo sapiens LCT]; beta-glucosidase (EC 3.2.1.21) [Homo sapiens GBA3; Escherichia coli K-12 bglX; Arabidopsis thaliana BGLU1, BGLU2, BGLU3, BGLU4, BGLU5, BGLU6, BGLU7, BGLU8, BGLU9, BGLU10, BGLU11, BGLU12]: quercetin 3-O-beta-D-glucopyranoside + H2O = quercetin + beta-D-glucose
   note: natural substrates
   ids: MetaCyc RXN-13789; SABIO-RK 12361; BRENDA BS140027,BS374513,BS423698,BS443871
Gene names in square brackets are Swiss-Prot proteins with that EC number.